Organism: Mus musculus
Source: CORUM 5.0

Subunits:
1. Gab2
2. Pik3r1
3. Ptpn11

Complex: p85alpha-SHP2-Gab2 complex